A pathway curated in 11 organisms.

Members:
- Chlorophyllide reductase subunit Z (EC 1.3.7.15), 6 proteins: 3-deacetyl-3-vinylbacteriochlorophyllide a + 2 oxidized [2Fe-2S]-[ferredoxin] + ADP + phosphate = chlorophyllide a + 2 reduced [2Fe-2S]-[ferredoxin] + ATP + H2O + H(+); bacteriochlorophyllide a + 2 oxidized [2Fe-2S]-[ferredoxin] + ADP + phosphate = 3-acetyl-3-devinylchlorophyllide a + 2 reduced [2Fe-2S]-[ferredoxin] + ATP + H2O + H(+); 3-deacetyl-3-(1-hydroxyethyl)bacteriochlorophyllide a + 2 oxidized [2Fe-2S]-[ferredoxin] + ADP + phosphate = 3-devinyl-3-(1-hydroxyethyl)chlorophyllide a + 2 reduced [2Fe-2S]-[ferredoxin] + ATP + H2O + H(+)
- Magnesium-chelatase 38 kDa subunit (EC 6.6.1.1), 5 proteins: protoporphyrin IX + Mg(2+) + ATP + H2O = Mg-protoporphyrin IX + ADP + phosphate + 3 H(+)
- Magnesium-chelatase 67 kDa subunit (EC 6.6.1.1), 3 proteins: protoporphyrin IX + Mg(2+) + ATP + H2O = Mg-protoporphyrin IX + ADP + phosphate + 3 H(+)
- Magnesium-chelatase 60 kDa subunit (EC 6.6.1.1), 2 proteins: protoporphyrin IX + Mg(2+) + ATP + H2O = Mg-protoporphyrin IX + ADP + phosphate + 3 H(+)
- Chlorophyllide reductase 35.5 kDa chain (EC 1.3.7.15), 2 proteins: 3-deacetyl-3-vinylbacteriochlorophyllide a + 2 oxidized [2Fe-2S]-[ferredoxin] + ADP + phosphate = chlorophyllide a + 2 reduced [2Fe-2S]-[ferredoxin] + ATP + H2O + H(+); bacteriochlorophyllide a + 2 oxidized [2Fe-2S]-[ferredoxin] + ADP + phosphate = 3-acetyl-3-devinylchlorophyllide a + 2 reduced [2Fe-2S]-[ferredoxin] + ATP + H2O + H(+); 3-deacetyl-3-(1-hydroxyethyl)bacteriochlorophyllide a + 2 oxidized [2Fe-2S]-[ferredoxin] + ADP + phosphate = 3-devinyl-3-(1-hydroxyethyl)chlorophyllide a + 2 reduced [2Fe-2S]-[ferredoxin] + ATP + H2O + H(+)
- Bacteriochlorophyllide c C-7(1)-hydroxylase (EC 1.17.98.2), 1 protein: a bacteriochlorophyllide c + 2 S-adenosyl-L-methionine + H2O = a bacteriochlorophyllide e + 2 5'-deoxyadenosine + 2 L-methionine + 2 H(+); a bacteriochlorophyllide d + 2 S-adenosyl-L-methionine + H2O = a bacteriochlorophyllide f + 2 5'-deoxyadenosine + 2 L-methionine + 2 H(+)

Pathway: bacteriochlorophyll biosynthesis (porphyrin-containing compound metabolism).
